JWS Online model bucher1


The SBML for this model was obtained from the BioModels database (BioModels ID: BIOMD0000000328) Biomodels notes: Time courses as in figure 2 of the publication. Integration was performed using Copasi 4.6.33. JWS Online curation: This model was curated by reproducing the figures as described in the BioModels Notes. No additional changes were made.

A systems biology approach to dynamic modeling and inter-subject variability of statin pharmacokinetics in human hepatocytes.

  • Joachim Bucher
  • Stephan Riedmaier
  • Anke Schnabel
  • Katrin Marcus
  • Gabriele Vacun
  • Thomas S Weiss
  • Wolfgang E Thasler
  • Andreas K Nüssler
  • Ulrich M Zanger
  • Matthias Reuss
BMC Syst Biol 2011; 5 : 66
Abstract
BACKGROUND: The individual character of pharmacokinetics is of great importance in the risk assessment of new drug leads in pharmacological research. Amongst others, it is severely influenced by the properties and inter-individual variability of the enzymes and transporters of the drug detoxification system of the liver. Predicting individual drug biotransformation capacity requires quantitative and detailed models.
RESULTS: In this contribution we present the de novo deterministic modeling of atorvastatin biotransformation based on comprehensive published knowledge on involved metabolic and transport pathways as well as physicochemical properties. The model was evaluated on primary human hepatocytes and parameter identifiability analysis was performed under multiple experimental constraints. Dynamic simulations of atorvastatin biotransformation considering the inter-individual variability of the two major involved enzymes CYP3A4 and UGT1A3 based on quantitative protein expression data in a large human liver bank (n = 150) highlighted the variability in the individual biotransformation profiles and therefore also points to the individuality of pharmacokinetics.
CONCLUSIONS: A dynamic model for the biotransformation of atorvastatin has been developed using quantitative metabolite measurements in primary human hepatocytes. The model comprises kinetics for transport processes and metabolic enzymes as well as population liver expression data allowing us to assess the impact of inter-individual variability of concentrations of key proteins. Application of computational tools for parameter sensitivity analysis enabled us to considerably improve the validity of the model and to create a consistent framework for precise computer-aided simulations in toxicology.

60.0 second
1e-12 mole
0.001 litre
1e-09 mole litre^(-1.0)
1.6666666666666667e-14 mole second^(-1.0)
1.6666666666666667e-05 litre second^(-1.0)
1.0 dimensionless
Compartments (id, dimensions, size)
cell 3.0 0.0142
compartment 3.0 1.0
medium 3.0 2.0
Species (id, initial quantity, compartment)
ASL_b 0.0 cell
ASL_c 0.0 cell
ASL_m 30.56 medium
ASLoOH_b 0.0 cell
ASLoOH_c 0.0 cell
ASLoOH_m 0.0 medium
ASLpOH_b 0.0 cell
ASLpOH_c 0.0 cell
ASLpOH_m 0.0 medium
AS_b 0.0 cell
AS_c 0.0 cell
AS_m 8797.15 medium
ASoOH_b 0.0 cell
ASoOH_c 0.0 cell
ASoOH_m 0.0 medium
ASpOH_b 0.0 cell
ASpOH_c 0.0 cell
ASpOH_m 0.0 medium

Reactions (id, equation, then rate law)
ASL_Prot ASL_c > ASL_b

Prot_k1 * ((1 - fu_ASL) / fu_ASL * ASL_c - ASL_b)
ASLoOH_Prot ASLoOH_c > ASLoOH_b

Prot_k1 * ((1 - fu_ASL) / fu_ASL * ASLoOH_c - ASLoOH_b)
ASLpOH_Prot ASLpOH_c > ASLpOH_b

Prot_k1 * ((1 - fu_ASL) / fu_ASL * ASLpOH_c - ASLpOH_b)
AS_Prot AS_c > AS_b

Prot_k1 * ((1 - fu_AS) / fu_AS * AS_c - AS_b)
ASoOH_Prot ASoOH_c > ASoOH_b

Prot_k1 * ((1 - fu_AS) / fu_AS * ASoOH_c - ASoOH_b)
ASpOH_Prot ASpOH_c > ASpOH_b

Prot_k1 * ((1 - fu_AS) / fu_AS * ASpOH_c - ASpOH_b)
CR_oOH ASLoOH_c > ASoOH_c

(k_CR_ASL_c + k_PON_OH_c) * ASLoOH_c
CR_pOH ASLpOH_c > ASpOH_c

(k_CR_ASL_c + k_PON_OH_c) * ASLpOH_c
CYP3A4_ASLoOH ASL_c > ASLoOH_c

CYP3A4_ASLoOH_Vmax / CYP3A4_ASLoOH_Km1 * ASL_c / (1 + AS_c / CYP3A4_ASpOH_Km1 + AS_c / CYP3A4_ASoOH_Km1 + ASL_c / CYP3A4_ASLpOH_Km1 + ASL_c / CYP3A4_ASLoOH_Km1)
CYP3A4_ASLpOH ASL_c > ASLpOH_c

CYP3A4_ASLpOH_Vmax / CYP3A4_ASLpOH_Km1 * ASL_c / (1 + AS_c / CYP3A4_ASpOH_Km1 + AS_c / CYP3A4_ASoOH_Km1 + ASL_c / CYP3A4_ASLpOH_Km1 + ASL_c / CYP3A4_ASLoOH_Km1)
CYP3A4_ASoOH AS_c > ASoOH_c

CYP3A4_ASoOH_Vmax / CYP3A4_ASoOH_Km1 * AS_c / (1 + AS_c / CYP3A4_ASpOH_Km1 + AS_c / CYP3A4_ASoOH_Km1 + ASL_c / CYP3A4_ASLpOH_Km1 + ASL_c / CYP3A4_ASLoOH_Km1)
CYP3A4_ASpOH AS_c > ASpOH_c

CYP3A4_ASpOH_Vmax / CYP3A4_ASpOH_Km1 * AS_c / (1 + AS_c / CYP3A4_ASpOH_Km1 + AS_c / CYP3A4_ASoOH_Km1 + ASL_c / CYP3A4_ASLpOH_Km1 + ASL_c / CYP3A4_ASLoOH_Km1)
Export_AS AS_c > AS_m

Export_AS_k * AS_c
Export_ASL ASL_c > ASL_m

Export_ASL_k * ASL_c
Export_ASLoOH ASLoOH_c > ASLoOH_m

Export_ASLoOH_k * ASLoOH_c
Export_ASLpOH ASLpOH_c > ASLpOH_m

Export_ASLpOH_k * ASLpOH_c
Export_ASoOH ASoOH_c > ASoOH_m

Export_ASoOH_k * ASoOH_c
Export_ASpOH ASpOH_c > ASpOH_m

Export_ASpOH_k * ASpOH_c
Import_AS AS_m > AS_c

Import_AS_k * AS_m
Import_ASL ASL_m > ASL_c

Import_ASL_k * ASL_m
Import_ASLoOH ASLoOH_m > ASLoOH_c

Import_ASLoOH_k * ASLoOH_m
Import_ASLpOH ASLpOH_m > ASLpOH_c

Import_ASLpOH_k * ASLpOH_m
Import_ASoOH ASoOH_m > ASoOH_c

Import_ASoOH_k * ASoOH_m
Import_ASpOH ASpOH_m > ASpOH_c

Import_ASpOH_k * ASpOH_m
R_ASASL_c ASL_c > AS_c

(k_CR_ASL_c + k_PON_ASL_c) * ASL_c
R_ASASL_m ASL_m > AS_m

k_CR_ASL_m * ASL_m
R_oOH_m ASLoOH_m > ASoOH_m

k_CR_ASL_m * ASLoOH_m
R_pOH_m ASLpOH_m > ASpOH_m

k_CR_ASL_m * ASLpOH_m
UGT1A3_AS AS_c > ASL_c

UGT1A3_AS_Vmax * AS_c / (UGT1A3_AS_Km1 + AS_c + AS_c * AS_c / UGT1A3_AS_KI1)

Global parameters

Id Value
CYP3A4_ASLoOH_Km1 3900.0
CYP3A4_ASLoOH_Vmax 39.1342
CYP3A4_ASLpOH_Km1 1400.0
CYP3A4_ASLpOH_Vmax 17.4446
CYP3A4_ASoOH_Km1 29700.0
CYP3A4_ASoOH_Vmax 47.4985
CYP3A4_ASpOH_Km1 25600.0
CYP3A4_ASpOH_Vmax 15.7336
Export_ASL_k 0.021822
Export_ASLoOH_k 0.0026674
Export_ASLpOH_k 0.0011319
Export_AS_k 0.002166
Export_ASoOH_k 0.0015983
Export_ASpOH_k 0.00079526
Import_ASL_k 0.2754
Import_ASLoOH_k 0.026122
Import_ASLpOH_k 0.033729
Import_AS_k 0.020335
Import_ASoOH_k 0.00038875
Import_ASpOH_k 0.0039614
Prot_k1 8.52
UGT1A3_AS_KI1 75000.0
UGT1A3_AS_Km1 12000.0
UGT1A3_AS_Vmax 13.5862
fu_AS 0.22 dimensionless
fu_ASL 0.22 dimensionless
k_CR_ASL_c 0.0000355
k_CR_ASL_m 0.005
k_PON_ASL_c 0.0043734
k_PON_OH_c 0.0039829

Local parameters

Id Value Reaction

Assignment rules

Rate rules

Algebraic rules

Trigger Assignments